Relations of Homo sapiens C17orf49 in PhosphoSitePlus, through Pathway Commons

C17orf49 has its phosphorylation controlled by CDK2 [PMID 16964243, 17287340, 18212344, 18452278, 18691976, 18847512 and 42 more].